Riferminogene pecaplasmid (JAN/INN)
KEGG drug D09726

## Efficacy
- Blood vassel growth promoter, Fibroblast growth factor-1 (FGF1) plasmid

## Comment
- DNA (synthetic plasmid vector pCOR human interferon beta signal peptide fusion protein with 21-154-human acidic fibroblast growth factor-specifying)

## Cross-references
- CAS: 1001859-46-6
- PubChem: 124490466
